RHEA:60616: N-dodecanoyl-heptadecasphing-4-enine-1-phosphoethanolamine = N-dodecanoyl-heptadecasphing-4-enine-1,3-cyclic phosphate + ethanolamine

Left side:
- N-dodecanoyl-heptadecasphing-4-enine-1-phosphoethanolamine [N-lauroyl-heptadecasphingosine-1-phosphoethanolamine zwitterion]: CHEBI:143864; formula C31H63N2O6P, charge 0; SMILES CCCCCCCCCCCC/C=C/[C@@H](O)[C@H](COP(=O)([O-])OCC[NH3+])NC(=O)CCCCCCCCCCC
Right side:
- N-dodecanoyl-heptadecasphing-4-enine-1,3-cyclic phosphate [N-lauroyl-heptadecasphingosine-1,3-cyclophosphate(1−)]: CHEBI:143865; formula C29H55NO5P, charge -1; SMILES CCCCCCCCCCCC/C=C/[C@H]1OP(=O)([O-])OC[C@@H]1NC(=O)CCCCCCCCCCC
- ethanolamine [ethanolaminium(1+)]: CHEBI:57603; formula C2H8NO, charge 1; SMILES [NH3+]CCO
Reaction SMILES (left to right): CCCCCCCCCCCC/C=C/[C@@H](O)[C@H](COP(=O)([O-])OCC[NH3+])NC(=O)CCCCCCCCCCC>>CCCCCCCCCCCC/C=C/[C@H]1OP(=O)([O-])OC[C@@H]1NC(=O)CCCCCCCCCCC.[NH3+]CCO
Status: approved, chemically balanced.
Specific form of: an N-(acyl)-sphingosylphosphoethanolamine = an N-(acyl)-sphingosyl-1,3-cyclic phosphate + ethanolamine (RHEA:60648)

Enzymes curated in Swiss-Prot (4 proteins, 2 organisms):
- Loxosceles arizonica (Arizona brown spider): Dermonecrotic toxin LarSicTox-betaID1 (A0A0D4WTV1; experimental; PMID:25752604); Dermonecrotic toxin LarSicTox-alphaIB2bi (Q4ZFU2; experimental; PMID:25752604)
- Sicarius terrosus (Cave spider): Dermonecrotic toxin StSicTox-betaIB1i (A0A0D4WV12; experimental; PMID:25752604); Dermonecrotic toxin StSicTox-betaIC1 (C0JB39; by similarity)

Literature: PMID:25752604
